tRNA-containing-5-taurinomethyluridine (cpd36482) in ModelSEED biochemistry

formula C12H16N3O15P2R2S, charge -3; SMILES *OP(=O)([O-])OC[C@H]1O[C@@H](n2cc(NCCCS(=O)(=O)[O-])c(=O)[nH]c2=O)[C@H](O)[C@@H]1OP(=O)([O-])O*

Synonyms: a 5-taurinomethyluridine in tRNA; a tRNA containing 5-taurinomethyluridine

MetaCyc tRNA-containing-5-taurinomethyluridine

Formed in:
- H2O + GTP + Taurine + Acceptor + METHYLENE-THF-GLU-N + tRNA-uridines <=> Phosphate + GDP + 2 H+ + Donor-H2 + tRNA-containing-5-taurinomethyluridine + DIHYDROFOLATE-GLU-N (rxn45371)
Consumed in:
- ATP + C15812 + Donor-H2 + tRNA-containing-5-taurinomethyluridine <=> PPi + AMP + H+ + Acceptor + L-Cysteine-Desulfurases + tRNA-with-5-taurinomethyl-2-thiouridine (rxn41889, EC 2.8.1.14)